EC 1.8.2.2: thiosulfate dehydrogenase

Reaction catalysed:
- 2 thiosulfate + 2 Fe(III)-[cytochrome c] = tetrathionate + 2 Fe(II)-[cytochrome c] + 2 H(+)
Other names: tetrathionate synthase
Comments:
- The enzyme catalyzes the reversible formation of a sulfur-sulfur bond between the sulfane atoms of two thiosulfate molecules, yielding tetrathionate and releasing two electrons.
- In many bacterial species the enzyme is a diheme c-type cytochrome.
- In a number of organisms, including Thiomonas intermedia and Sideroxydans lithotrophicus, a second diheme cytochrome (TsdB) acts as the electron acceptor.
- However, some organisms, such as Allochromatium vinosum, lack TsdB.
- The electron acceptor in these organisms may be the high-potential iron-sulfur protein (HiPIP).
Class: Oxidoreductases (EC 1.-.-.-) > Acting on a sulfur group of donors (EC 1.8.-.-) > With a cytochrome as acceptor (EC 1.8.2.-)
Rhea reactions: 2 thiosulfate + 2 Fe(III)-[cytochrome c] = tetrathionate + 2 Fe(II)-[cytochrome c] + 2 H(+) (RHEA:20549)

Swiss-Prot proteins (4 in 4 organisms):
- Allochromatium vinosum (strain ATCC 17899 / DSM 180 / NBRC 103801 / NCIMB 10441 / D) (Chromatium vinosum): tsdA (D3RVD4)
- Psychrobacter arcticus (strain DSM 17307 / VKM B-2377 / 273-4): tsdA (Q4FQB7)
- Stutzerimonas stutzeri (strain A1501) (Pseudomonas stutzeri): tsdA (A4VND8)
- Thiomonas intermedia (strain K12) (Thiobacillus intermedius): tsdA (D5WYQ5)
